A KEGG ortholog group

## Reactions catalysed
- (S)-1-Hydroxy-cis-N-methylcanadine + [Reduced NADPH---hemoprotein reductase] + Oxygen <=> (13S,14R)-1,13-Dihydroxy-cis-N-methylcanadine + [Oxidized NADPH---hemoprotein reductase] + H2O (R11688)

## Pathways
- Isoquinoline alkaloid biosynthesis (map00950)
- Metabolic pathways (map01100)
- Biosynthesis of secondary metabolites (map01110)

## Modules
- Noscapine biosynthesis, (S)-reticuline => noscapine (M00946)

## Functional classification
- KEGG Orthology (KO) > Brite Hierarchies > Protein families: metabolism > Cytochrome P450
- Enzymes > 1. Oxidoreductases > 1.14  Acting on paired donors, with incorporation or reduction of molecular oxygen > 1.14.14  With reduced flavin or flavoprotein as one donor, and incorporation of one atom of oxygen into the other donor > 1.14.14.163  this ortholog
- Cytochrome P450 > Cytochrome P450, plant type > CYP82 family

The ortholog described above: (S)-1-hydroxy-N-methylcanadine 13-hydroxylase
KEGG ortholog K22094
Symbol: CYP82X2
EC: 1.14.14.163

## References
- Winzer T et al. A Papaver somniferum 10-gene cluster for synthesis of the anticancer alkaloid noscapine. Science 336:1704-8 (2012) doi:10.1126/science.1220757
- Dang TT et al. Acetylation serves as a protective group in noscapine biosynthesis in opium poppy. Nat Chem Biol 11:104-6 (2015) doi:10.1038/nchembio.1717
